Signaling by MST1

Organism: Homo sapiens
Source: Reactome R-HSA-8852405; GO: hepatocyte growth factor receptor signaling pathway (GO:0048012)

Parent pathway: Signaling by Receptor Tyrosine Kinases

Inflammatory mediators such as growth factors produced by macrophages play an important role in the inflammatory response occurring during bacterial infection, tissue injury and immune responses. Many growth factors and their receptor-type protein tyrosine kinases (RTKs) play a critical role in inflammation, wound healing and tissue remodelling. The growth factor hepatocyte growth factor-like protein (MST1, also known as macrophage-stimulating protein, MSP) binds to a specific receptor, macrophage-stimulating protein receptor (MST1R, also known as RON, recepteur d'origine nantais). MST1 belongs to the kringle protein family, which includes HGF and plasminogen. It is produced by the liver and circulates in the blood as a biologically-inactive single chain precursor (pro-MST1). Proteolytic cleavage of pro-MST1 into the biologically-active MST1 dimer is necessary for receptor binding. Cleavage occurs during blood coagulation and at inflammatory sites, the resultant MST1 dimer then binds MST1R receptors on local macrophages. MST1R is ubiquitously expressed but mainly in epithelial cells.
MST1 binding to MST1R promotes receptor homodimerisation which in turn allows autophosphorylation of two tyrosine residues within the catalytic site which regulates kinase activity and allows phosphorylation of the carboxy-terminal binding site of the receptor. The docking site is essential for downstream signaling through direct and indirect binding of SH2 domain-containing adaptor proteins such as GRB2, PI3K, and SRC. MST1/MST1R signaling plays a dual role in regulating inflammation; initially stimulating chemotaxis and phagocytosis (macrophage activation) and then exerts broad inhibitory effects on macrophages, limiting the extent of inflammtory responses (Wang et al. 2002). MST1R is upregulated in many epithelial cancers where it is thought to play a role in the progression of these types of cancer (Kretschmann et al. 2010).
Evidence (PubMed): 12472665, 20545605

Steps in order:

Reaction 1: HPN heterodimer cleaves pro-MST1 to form MST1 dimer
Hepsin (HPN, aka TMPRSS1) is a cell surface-expressed chymotrypsin-like serine protease and a member of the family of type II transmembrane serine proteases (TTSP). The HPN zymogen is activated autocatalytically by cleavage at Arg162–Ile163, forming a heterodimeric enzyme (Tsuji et al. 1991, Torres-Rosado et al. 1993). HPN plays an essential role in cell growth and maintenance of cell morphology and is highly upregulated in prostate cancer and promotes tumor progression and metastasis. Located on the cell surface, HPN can activate fibrinolytic enzymes, matrix metalloproteases and latent forms of growth factors such as hepatocyte growth factor-like protein (MST1, aka macrophage stimulatory protein, MSP). MST1 is a plasminogen-related growth factor and ligand for the receptor tyrosine kinase (MST1R, RON). The MST1/MST1R (MSP/RON) signaling system promotes wound healing and invasive tumor growth and suppresses proinflammatory immune response. For MST1 to bind MST1R, the inactive single-chain form (pro-MST1) must be cleaved into the disulfide-linked alpha-beta heterodimer by HPN (Ganesan et al. 2011). The Kunitz-type protease inhibitors 1 and 2 (SPINT1 and 2, aka HAI1 and 2) are inhibitors of HPN activity (Kirchhofer et al. 2005).
The non-synonymous coding variant in MST1 (R689C) has been associated with genetic susceptibility to both Crohn's disease and ulcerative colitis, two major types of inflammatory bowel disease (IBD). The R689C variant reduces the amount of circulating MST1 thereby reducing MST1R activity and down-regulation of the MST1/MST1R signaling pathway (McGovern et al. 2010, Gorlatova et al. 2011, Kauder et al. 2013).
Inputs: H2O + pro-MST1
Outputs: MST1 dimer
Takes place in: extracellular region
Enzyme or catalyst: HPN heterodimer [plasma membrane], serine-type endopeptidase activity (EC 3.4.21.-)
Negative regulators: SPINT1,2
Where:
  MST1 dimer = complex of MST1(19-483), MST1(484-711)
  HPN heterodimer = complex of HPN(163-417), HPN(1-162)
  SPINT1,2 = any of SPINT1, SPINT2
Evidence (PubMed): 8346233, 1885621, 22087277, 15792801, 20228799, 21875933, 24409221
Followed by: step 2

Reaction 2: MST1 binds MST1R
The receptor tyrosine kinase macrophage stimulating 1 receptor (MST1R, aka recepteur d'origine nantais, RON) is the cell surface receptor for macrophage stimulating protein 1 (MST1, aka MSP) (Wang et al. 1997). Like their ligands, MST1R (and MET) is a cleaved disulfide-linked heterodimer, the mature receptor consisting of alpha and beta chains. The MST1/MST1R pathway is involved in several important biological processes, including macrophage activity, wound healing, and epithelial cell behaviour (Kretschmann et al. 2010). MST1 binding to MST1R promotes receptor dimerisation followed by receptor autophosphorylation.
Inputs: MST1 dimer [extracellular region] + MST1R dimer [plasma membrane]
Outputs: MST1 dimer:MST1R dimer [plasma membrane]
Where:
  MST1R dimer = complex of MST1R (310-1400), MST1R (25-304)
  MST1 dimer:MST1R dimer = complex of MST1 dimer, MST1R dimer
Evidence (PubMed): 20545605, 9202013
Followed by: step 3

Reaction 3: MST1R dimer dimerises
The receptor tyrosine kinase macrophage stimulating 1 receptor (MST1R, aka recepteur d'origine nantais, RON) is the cell surface receptor for macrophage stimulating protein 1 (MST1, aka MSP). Once ligand binding takes place, MST1R can undergo homodimerisation (Miller & Leonard 1998, Chao et al. 2014).
Inputs: MST1 dimer:MST1R dimer + MST1R dimer
Outputs: MST1 dimer:2xMST1R dimer
Takes place in: plasma membrane
Where:
  MST1 dimer:2xMST1R dimer = complex of 2 MST1R dimer, MST1 dimer:MST1R dimer
Evidence (PubMed): 25193665, 9657372
Followed by: step 4

Reaction 4: MST1R autophosphorylates
In response to ligand binding and receptor dimerisation, macrophage-stimulating protein receptor (MST1R aka RON) autophosphorylates on Tyr-1238 and Tyr-1239 in the kinase domain. This leads to further phosphorylation of Tyr-1353 and Tyr-1360 in the C-terminal multifunctional docking site (Yokoyama et al. 2005, Wang et al. 2010).
Inputs: MST1 dimer:2xMST1R dimer [plasma membrane] + 8 ATP [cytosol]
Outputs: 8 ADP [cytosol] + MST1 dimer:2x p-4Y-MST1R dimer [plasma membrane]
Enzyme or catalyst: MST1 dimer:2xMST1R dimer [plasma membrane], transmembrane receptor protein tyrosine kinase activity (active unit: p-4Y-MST1R dimer) (EC 2.7.10.1)
Where:
  MST1 dimer:2x p-4Y-MST1R dimer = complex of 2 p-4Y-MST1R dimer, MST1 dimer
  p-4Y-MST1R dimer = complex of p-Y1238,1239,1353,1360-MST1R (310-1400), MST1R (25-304)
  p-Y1238,1239,1353,1360-MST1R (310-1400): with O4'-phospho-L-tyrosine at 1238, O4'-phospho-L-tyrosine at 1239, O4'-phospho-L-tyrosine at 1353, O4'-phospho-L-tyrosine at 1360
Evidence (PubMed): 20726546, 15632155

Genes (5): HPN, MST1, MST1R, SPINT1, SPINT2